Module M56.11: cellular copper ion homeostasis
Escherichia coli str. K-12 substr. MG1655, Abasy Atlas

Enriched processes: cellular copper ion homeostasis (GO:0006878, q = 6.1e-09); response to zinc ion (GO:0010043, q = 3.8e-02); response to silver ion (GO:0010272, q = 6.1e-09); detoxification of copper ion (GO:0010273, q = 2.3e-08); positive regulation of gene expression (GO:0010628, q = 8.7e-04); plasma membrane copper ion transport (GO:0015679, q = 1.8e-04); response to copper ion (GO:0046688, q = 1.9e-12); copper ion export (GO:0060003, q = 1.0e-06)
Method: natural decomposition of the regulatory network into locally independent modules

Genes:
- cusA: copper / silver efflux system - membrane subunit
- cusB: copper / silver  efflux system - membrane fusion protein
- cusC: copper / silver efflux system - outer membrane porin
- cusF: copper / silver efflux system - periplasmic binding protein and metallochaperone
- cusR: CusR
- cusS: CusS sensory histidine kinase
- hprR
- yedX: conserved protein
